Organism: Bos taurus

Pathways
De Novo Triacylglycerol Biosynthesis TG(i-20:0/i-12:0/i-17:0) (SMP0111198); De Novo Triacylglycerol Biosynthesis TG(i-20:0/i-12:0/i-18:0) (SMP0111199); De Novo Triacylglycerol Biosynthesis TG(i-20:0/i-12:0/i-19:0) (SMP0111200); De Novo Triacylglycerol Biosynthesis TG(i-20:0/i-12:0/i-21:0) (SMP0111201); De Novo Triacylglycerol Biosynthesis TG(i-20:0/i-12:0/i-22:0) (SMP0111202); De Novo Triacylglycerol Biosynthesis TG(i-20:0/i-12:0/i-24:0) (SMP0111203); De Novo Triacylglycerol Biosynthesis TG(i-20:0/i-13:0/i-13:0) (SMP0111204); De Novo Triacylglycerol Biosynthesis TG(i-20:0/i-13:0/i-14:0) (SMP0111205); De Novo Triacylglycerol Biosynthesis TG(i-20:0/i-13:0/i-15:0) (SMP0111206); De Novo Triacylglycerol Biosynthesis TG(i-20:0/i-13:0/i-16:0) (SMP0111207); De Novo Triacylglycerol Biosynthesis TG(i-20:0/i-13:0/i-17:0) (SMP0111208); De Novo Triacylglycerol Biosynthesis TG(i-20:0/i-13:0/i-18:0) (SMP0111209); De Novo Triacylglycerol Biosynthesis TG(i-20:0/i-13:0/i-19:0) (SMP0111210); De Novo Triacylglycerol Biosynthesis TG(i-20:0/i-13:0/i-21:0) (SMP0111211); De Novo Triacylglycerol Biosynthesis TG(i-20:0/i-13:0/i-22:0) (SMP0111212); De Novo Triacylglycerol Biosynthesis TG(i-20:0/i-13:0/i-24:0) (SMP0111213); De Novo Triacylglycerol Biosynthesis TG(i-20:0/i-14:0/i-14:0) (SMP0111214); De Novo Triacylglycerol Biosynthesis TG(i-20:0/i-14:0/i-15:0) (SMP0111215); De Novo Triacylglycerol Biosynthesis TG(i-20:0/i-14:0/i-16:0) (SMP0111216); De Novo Triacylglycerol Biosynthesis TG(i-20:0/i-14:0/i-17:0) (SMP0111217); De Novo Triacylglycerol Biosynthesis TG(i-20:0/i-14:0/i-18:0) (SMP0111218); De Novo Triacylglycerol Biosynthesis TG(i-20:0/i-14:0/i-19:0) (SMP0111219); De Novo Triacylglycerol Biosynthesis TG(i-20:0/i-14:0/i-21:0) (SMP0111220); De Novo Triacylglycerol Biosynthesis TG(i-20:0/i-14:0/i-22:0) (SMP0111221); De Novo Triacylglycerol Biosynthesis TG(i-20:0/i-14:0/i-24:0) (SMP0111222); De Novo Triacylglycerol Biosynthesis TG(i-20:0/i-15:0/i-15:0) (SMP0111223); De Novo Triacylglycerol Biosynthesis TG(i-20:0/i-15:0/i-16:0) (SMP0111224); De Novo Triacylglycerol Biosynthesis TG(i-20:0/i-15:0/i-17:0) (SMP0111225); De Novo Triacylglycerol Biosynthesis TG(i-20:0/i-15:0/i-18:0) (SMP0111226); De Novo Triacylglycerol Biosynthesis TG(i-20:0/i-15:0/i-19:0) (SMP0111227); De Novo Triacylglycerol Biosynthesis TG(i-20:0/i-15:0/i-21:0) (SMP0111228); De Novo Triacylglycerol Biosynthesis TG(i-20:0/i-15:0/i-22:0) (SMP0111229); De Novo Triacylglycerol Biosynthesis TG(i-20:0/i-15:0/i-24:0) (SMP0111230); De Novo Triacylglycerol Biosynthesis TG(i-20:0/i-16:0/i-16:0) (SMP0111231); De Novo Triacylglycerol Biosynthesis TG(i-20:0/i-16:0/i-17:0) (SMP0111232); De Novo Triacylglycerol Biosynthesis TG(i-20:0/i-16:0/i-18:0) (SMP0111233); De Novo Triacylglycerol Biosynthesis TG(i-20:0/i-16:0/i-19:0) (SMP0111234); De Novo Triacylglycerol Biosynthesis TG(i-20:0/i-16:0/i-21:0) (SMP0111235); De Novo Triacylglycerol Biosynthesis TG(i-20:0/i-16:0/i-22:0) (SMP0111236); De Novo Triacylglycerol Biosynthesis TG(i-20:0/i-16:0/i-24:0) (SMP0111237); De Novo Triacylglycerol Biosynthesis TG(i-20:0/i-17:0/i-17:0) (SMP0111238); De Novo Triacylglycerol Biosynthesis TG(i-20:0/i-17:0/i-18:0) (SMP0111239); De Novo Triacylglycerol Biosynthesis TG(i-20:0/i-17:0/i-19:0) (SMP0111240); De Novo Triacylglycerol Biosynthesis TG(i-20:0/i-17:0/i-21:0) (SMP0111241); De Novo Triacylglycerol Biosynthesis TG(i-20:0/i-17:0/i-22:0) (SMP0111242); De Novo Triacylglycerol Biosynthesis TG(i-20:0/i-17:0/i-24:0) (SMP0111243); De Novo Triacylglycerol Biosynthesis TG(i-20:0/i-18:0/i-18:0) (SMP0111244); De Novo Triacylglycerol Biosynthesis TG(i-20:0/i-18:0/i-19:0) (SMP0111245); De Novo Triacylglycerol Biosynthesis TG(i-20:0/i-18:0/i-21:0) (SMP0111246); De Novo Triacylglycerol Biosynthesis TG(i-20:0/i-18:0/i-22:0) (SMP0111247); De Novo Triacylglycerol Biosynthesis TG(i-20:0/i-18:0/i-24:0) (SMP0111248); De Novo Triacylglycerol Biosynthesis TG(i-20:0/i-20:0/12:0) (SMP0111249); De Novo Triacylglycerol Biosynthesis TG(i-20:0/i-20:0/13:0) (SMP0111250); De Novo Triacylglycerol Biosynthesis TG(i-20:0/i-20:0/14:0) (SMP0111251); De Novo Triacylglycerol Biosynthesis TG(i-20:0/i-20:0/15:0) (SMP0111252); De Novo Triacylglycerol Biosynthesis TG(i-20:0/i-20:0/16:0) (SMP0111253); De Novo Triacylglycerol Biosynthesis TG(i-20:0/i-20:0/17:0) (SMP0111254); De Novo Triacylglycerol Biosynthesis TG(i-20:0/i-20:0/18:0) (SMP0111255); De Novo Triacylglycerol Biosynthesis TG(i-20:0/i-20:0/a-13:0) (SMP0111256); De Novo Triacylglycerol Biosynthesis TG(i-20:0/i-20:0/a-15:0) (SMP0111257); De Novo Triacylglycerol Biosynthesis TG(i-20:0/i-20:0/a-17:0) (SMP0111258); De Novo Triacylglycerol Biosynthesis TG(i-20:0/i-20:0/i-12:0) (SMP0111259); De Novo Triacylglycerol Biosynthesis TG(i-20:0/i-20:0/i-13:0) (SMP0111260); De Novo Triacylglycerol Biosynthesis TG(i-20:0/i-20:0/i-14:0) (SMP0111261); De Novo Triacylglycerol Biosynthesis TG(i-20:0/i-20:0/i-15:0) (SMP0111262); De Novo Triacylglycerol Biosynthesis TG(i-20:0/i-20:0/i-16:0) (SMP0111263); De Novo Triacylglycerol Biosynthesis TG(i-20:0/i-20:0/i-17:0) (SMP0111264); De Novo Triacylglycerol Biosynthesis TG(i-20:0/i-20:0/i-18:0) (SMP0111265); De Novo Triacylglycerol Biosynthesis TG(i-20:0/i-20:0/i-20:0) (SMP0111266); De Novo Triacylglycerol Biosynthesis TG(i-20:0/i-20:0/i-21:0) (SMP0111267); De Novo Triacylglycerol Biosynthesis TG(i-20:0/i-20:0/i-22:0) (SMP0111268); De Novo Triacylglycerol Biosynthesis TG(i-20:0/i-20:0/i-24:0) (SMP0111269); De Novo Triacylglycerol Biosynthesis TG(i-20:0/i-21:0/i-21:0) (SMP0111270); De Novo Triacylglycerol Biosynthesis TG(i-20:0/i-21:0/i-22:0) (SMP0111271); De Novo Triacylglycerol Biosynthesis TG(i-20:0/i-21:0/i-24:0) (SMP0111272); De Novo Triacylglycerol Biosynthesis TG(i-20:0/i-22:0/i-22:0) (SMP0111273); De Novo Triacylglycerol Biosynthesis TG(i-20:0/i-22:0/i-24:0) (SMP0111274); De Novo Triacylglycerol Biosynthesis TG(i-20:0/i-24:0/i-24:0) (SMP0111275); De Novo Triacylglycerol Biosynthesis TG(i-21:0/12:0/12:0) (SMP0111276); De Novo Triacylglycerol Biosynthesis TG(i-21:0/12:0/13:0) (SMP0111277); De Novo Triacylglycerol Biosynthesis TG(i-21:0/12:0/14:0) (SMP0111278); De Novo Triacylglycerol Biosynthesis TG(i-21:0/12:0/15:0) (SMP0111279); De Novo Triacylglycerol Biosynthesis TG(i-21:0/12:0/16:0) (SMP0111280); De Novo Triacylglycerol Biosynthesis TG(i-21:0/12:0/17:0) (SMP0111281); De Novo Triacylglycerol Biosynthesis TG(i-21:0/12:0/18:0) (SMP0111282); De Novo Triacylglycerol Biosynthesis TG(i-21:0/12:0/a-13:0) (SMP0111283); De Novo Triacylglycerol Biosynthesis TG(i-21:0/12:0/a-15:0) (SMP0111284); De Novo Triacylglycerol Biosynthesis TG(i-21:0/12:0/a-17:0) (SMP0111285); De Novo Triacylglycerol Biosynthesis TG(i-21:0/12:0/i-12:0) (SMP0111286); De Novo Triacylglycerol Biosynthesis TG(i-21:0/12:0/i-13:0) (SMP0111287); De Novo Triacylglycerol Biosynthesis TG(i-21:0/12:0/i-14:0) (SMP0111288); De Novo Triacylglycerol Biosynthesis TG(i-21:0/12:0/i-15:0) (SMP0111289); De Novo Triacylglycerol Biosynthesis TG(i-21:0/12:0/i-16:0) (SMP0111290); De Novo Triacylglycerol Biosynthesis TG(i-21:0/12:0/i-17:0) (SMP0111291); De Novo Triacylglycerol Biosynthesis TG(i-21:0/12:0/i-18:0) (SMP0111292); De Novo Triacylglycerol Biosynthesis TG(i-21:0/12:0/i-22:0) (SMP0111293); De Novo Triacylglycerol Biosynthesis TG(i-21:0/12:0/i-24:0) (SMP0111294); De Novo Triacylglycerol Biosynthesis TG(i-21:0/13:0/13:0) (SMP0111295); De Novo Triacylglycerol Biosynthesis TG(i-21:0/13:0/14:0) (SMP0111296); De Novo Triacylglycerol Biosynthesis TG(i-21:0/13:0/15:0) (SMP0111297); De Novo Triacylglycerol Biosynthesis TG(i-21:0/13:0/16:0) (SMP0111298); De Novo Triacylglycerol Biosynthesis TG(i-21:0/13:0/17:0) (SMP0111299); De Novo Triacylglycerol Biosynthesis TG(i-21:0/13:0/18:0) (SMP0111300); De Novo Triacylglycerol Biosynthesis TG(i-21:0/13:0/a-13:0) (SMP0111301); De Novo Triacylglycerol Biosynthesis TG(i-21:0/13:0/a-15:0) (SMP0111302); De Novo Triacylglycerol Biosynthesis TG(i-21:0/13:0/a-17:0) (SMP0111303); De Novo Triacylglycerol Biosynthesis TG(i-21:0/13:0/i-12:0) (SMP0111304); De Novo Triacylglycerol Biosynthesis TG(i-21:0/13:0/i-13:0) (SMP0111305); De Novo Triacylglycerol Biosynthesis TG(i-21:0/13:0/i-14:0) (SMP0111306); De Novo Triacylglycerol Biosynthesis TG(i-21:0/13:0/i-15:0) (SMP0111307); De Novo Triacylglycerol Biosynthesis TG(i-21:0/13:0/i-16:0) (SMP0111308); De Novo Triacylglycerol Biosynthesis TG(i-21:0/13:0/i-17:0) (SMP0111309); De Novo Triacylglycerol Biosynthesis TG(i-21:0/13:0/i-18:0) (SMP0111310); De Novo Triacylglycerol Biosynthesis TG(i-21:0/13:0/i-22:0) (SMP0111311); De Novo Triacylglycerol Biosynthesis TG(i-21:0/13:0/i-24:0) (SMP0111312); De Novo Triacylglycerol Biosynthesis TG(i-21:0/14:0/14:0) (SMP0111313); De Novo Triacylglycerol Biosynthesis TG(i-21:0/14:0/15:0) (SMP0111314); De Novo Triacylglycerol Biosynthesis TG(i-21:0/14:0/16:0) (SMP0111315); De Novo Triacylglycerol Biosynthesis TG(i-21:0/14:0/17:0) (SMP0111316); De Novo Triacylglycerol Biosynthesis TG(i-21:0/14:0/18:0) (SMP0111317); De Novo Triacylglycerol Biosynthesis TG(i-21:0/14:0/a-13:0) (SMP0111318); De Novo Triacylglycerol Biosynthesis TG(i-21:0/14:0/a-15:0) (SMP0111319); De Novo Triacylglycerol Biosynthesis TG(i-21:0/14:0/a-17:0) (SMP0111320); De Novo Triacylglycerol Biosynthesis TG(i-21:0/14:0/i-12:0) (SMP0111321); De Novo Triacylglycerol Biosynthesis TG(i-21:0/14:0/i-13:0) (SMP0111322); De Novo Triacylglycerol Biosynthesis TG(i-21:0/14:0/i-14:0) (SMP0111323); De Novo Triacylglycerol Biosynthesis TG(i-21:0/14:0/i-15:0) (SMP0111324); De Novo Triacylglycerol Biosynthesis TG(i-21:0/14:0/i-16:0) (SMP0111325); De Novo Triacylglycerol Biosynthesis TG(i-21:0/14:0/i-17:0) (SMP0111326); De Novo Triacylglycerol Biosynthesis TG(i-21:0/14:0/i-18:0) (SMP0111327); De Novo Triacylglycerol Biosynthesis TG(i-21:0/14:0/i-22:0) (SMP0111328); De Novo Triacylglycerol Biosynthesis TG(i-21:0/14:0/i-24:0) (SMP0111329); De Novo Triacylglycerol Biosynthesis TG(i-21:0/15:0/15:0) (SMP0111330); De Novo Triacylglycerol Biosynthesis TG(i-21:0/15:0/16:0) (SMP0111331); De Novo Triacylglycerol Biosynthesis TG(i-21:0/15:0/17:0) (SMP0111332); De Novo Triacylglycerol Biosynthesis TG(i-21:0/15:0/18:0) (SMP0111333); De Novo Triacylglycerol Biosynthesis TG(i-21:0/15:0/a-13:0) (SMP0111334); De Novo Triacylglycerol Biosynthesis TG(i-21:0/15:0/a-15:0) (SMP0111335); De Novo Triacylglycerol Biosynthesis TG(i-21:0/15:0/a-17:0) (SMP0111336); De Novo Triacylglycerol Biosynthesis TG(i-21:0/15:0/i-12:0) (SMP0111337); De Novo Triacylglycerol Biosynthesis TG(i-21:0/15:0/i-13:0) (SMP0111338); De Novo Triacylglycerol Biosynthesis TG(i-21:0/15:0/i-14:0) (SMP0111339); De Novo Triacylglycerol Biosynthesis TG(i-21:0/15:0/i-15:0) (SMP0111340); De Novo Triacylglycerol Biosynthesis TG(i-21:0/15:0/i-16:0) (SMP0111341); De Novo Triacylglycerol Biosynthesis TG(i-21:0/15:0/i-17:0) (SMP0111342); De Novo Triacylglycerol Biosynthesis TG(i-21:0/15:0/i-18:0) (SMP0111343); De Novo Triacylglycerol Biosynthesis TG(i-21:0/15:0/i-22:0) (SMP0111344); De Novo Triacylglycerol Biosynthesis TG(i-21:0/15:0/i-24:0) (SMP0111345); De Novo Triacylglycerol Biosynthesis TG(i-21:0/16:0/16:0) (SMP0111346); De Novo Triacylglycerol Biosynthesis TG(i-21:0/16:0/17:0) (SMP0111347); De Novo Triacylglycerol Biosynthesis TG(i-21:0/16:0/18:0) (SMP0111348); De Novo Triacylglycerol Biosynthesis TG(i-21:0/16:0/a-13:0) (SMP0111349); De Novo Triacylglycerol Biosynthesis TG(i-21:0/16:0/a-15:0) (SMP0111350); De Novo Triacylglycerol Biosynthesis TG(i-21:0/16:0/a-17:0) (SMP0111351); De Novo Triacylglycerol Biosynthesis TG(i-21:0/16:0/i-12:0) (SMP0111352); De Novo Triacylglycerol Biosynthesis TG(i-21:0/16:0/i-13:0) (SMP0111353); De Novo Triacylglycerol Biosynthesis TG(i-21:0/16:0/i-14:0) (SMP0111354); De Novo Triacylglycerol Biosynthesis TG(i-21:0/16:0/i-15:0) (SMP0111355); De Novo Triacylglycerol Biosynthesis TG(i-21:0/16:0/i-16:0) (SMP0111356); De Novo Triacylglycerol Biosynthesis TG(i-21:0/16:0/i-17:0) (SMP0111357); De Novo Triacylglycerol Biosynthesis TG(i-21:0/16:0/i-18:0) (SMP0111358); De Novo Triacylglycerol Biosynthesis TG(i-21:0/16:0/i-22:0) (SMP0111359); De Novo Triacylglycerol Biosynthesis TG(i-21:0/16:0/i-24:0) (SMP0111360); De Novo Triacylglycerol Biosynthesis TG(i-21:0/17:0/17:0) (SMP0111361); De Novo Triacylglycerol Biosynthesis TG(i-21:0/17:0/18:0) (SMP0111362); De Novo Triacylglycerol Biosynthesis TG(i-21:0/17:0/a-13:0) (SMP0111363); De Novo Triacylglycerol Biosynthesis TG(i-21:0/17:0/a-15:0) (SMP0111364); De Novo Triacylglycerol Biosynthesis TG(i-21:0/17:0/a-17:0) (SMP0111365); De Novo Triacylglycerol Biosynthesis TG(i-21:0/17:0/i-12:0) (SMP0111366); De Novo Triacylglycerol Biosynthesis TG(i-21:0/17:0/i-13:0) (SMP0111367); De Novo Triacylglycerol Biosynthesis TG(i-21:0/17:0/i-14:0) (SMP0111368); De Novo Triacylglycerol Biosynthesis TG(i-21:0/17:0/i-15:0) (SMP0111369); De Novo Triacylglycerol Biosynthesis TG(i-21:0/17:0/i-16:0) (SMP0111370); De Novo Triacylglycerol Biosynthesis TG(i-21:0/17:0/i-17:0) (SMP0111371); De Novo Triacylglycerol Biosynthesis TG(i-21:0/17:0/i-18:0) (SMP0111372); De Novo Triacylglycerol Biosynthesis TG(i-21:0/17:0/i-22:0) (SMP0111373); De Novo Triacylglycerol Biosynthesis TG(i-21:0/17:0/i-24:0) (SMP0111374); De Novo Triacylglycerol Biosynthesis TG(i-21:0/18:0/18:0) (SMP0111375); De Novo Triacylglycerol Biosynthesis TG(i-21:0/18:0/a-13:0) (SMP0111376); De Novo Triacylglycerol Biosynthesis TG(i-21:0/18:0/a-15:0) (SMP0111377); De Novo Triacylglycerol Biosynthesis TG(i-21:0/18:0/a-17:0) (SMP0111378); De Novo Triacylglycerol Biosynthesis TG(i-21:0/18:0/i-12:0) (SMP0111379); De Novo Triacylglycerol Biosynthesis TG(i-21:0/18:0/i-13:0) (SMP0111380); De Novo Triacylglycerol Biosynthesis TG(i-21:0/18:0/i-14:0) (SMP0111381); De Novo Triacylglycerol Biosynthesis TG(i-21:0/18:0/i-15:0) (SMP0111382); De Novo Triacylglycerol Biosynthesis TG(i-21:0/18:0/i-16:0) (SMP0111383); De Novo Triacylglycerol Biosynthesis TG(i-21:0/18:0/i-17:0) (SMP0111384); De Novo Triacylglycerol Biosynthesis TG(i-21:0/18:0/i-18:0) (SMP0111385); De Novo Triacylglycerol Biosynthesis TG(i-21:0/18:0/i-22:0) (SMP0111386); De Novo Triacylglycerol Biosynthesis TG(i-21:0/18:0/i-24:0) (SMP0111387); De Novo Triacylglycerol Biosynthesis TG(i-21:0/a-13:0/a-13:0) (SMP0111388); De Novo Triacylglycerol Biosynthesis TG(i-21:0/a-13:0/a-15:0) (SMP0111389); De Novo Triacylglycerol Biosynthesis TG(i-21:0/a-13:0/a-17:0) (SMP0111390); De Novo Triacylglycerol Biosynthesis TG(i-21:0/a-13:0/i-12:0) (SMP0111391); De Novo Triacylglycerol Biosynthesis TG(i-21:0/a-13:0/i-13:0) (SMP0111392); De Novo Triacylglycerol Biosynthesis TG(i-21:0/a-13:0/i-14:0) (SMP0111393); De Novo Triacylglycerol Biosynthesis TG(i-21:0/a-13:0/i-15:0) (SMP0111394); De Novo Triacylglycerol Biosynthesis TG(i-21:0/a-13:0/i-16:0) (SMP0111395); De Novo Triacylglycerol Biosynthesis TG(i-21:0/a-13:0/i-17:0) (SMP0111396); De Novo Triacylglycerol Biosynthesis TG(i-21:0/a-13:0/i-18:0) (SMP0111397); De Novo Triacylglycerol Biosynthesis TG(i-21:0/a-13:0/i-22:0) (SMP0111398); De Novo Triacylglycerol Biosynthesis TG(i-21:0/a-13:0/i-24:0) (SMP0111399); De Novo Triacylglycerol Biosynthesis TG(i-21:0/a-15:0/a-15:0) (SMP0111400); De Novo Triacylglycerol Biosynthesis TG(i-21:0/a-15:0/a-17:0) (SMP0111401); De Novo Triacylglycerol Biosynthesis TG(i-21:0/a-15:0/i-12:0) (SMP0111402); De Novo Triacylglycerol Biosynthesis TG(i-21:0/a-15:0/i-13:0) (SMP0111403); De Novo Triacylglycerol Biosynthesis TG(i-21:0/a-15:0/i-14:0) (SMP0111404); De Novo Triacylglycerol Biosynthesis TG(i-21:0/a-15:0/i-15:0) (SMP0111405); De Novo Triacylglycerol Biosynthesis TG(i-21:0/a-15:0/i-16:0) (SMP0111406); De Novo Triacylglycerol Biosynthesis TG(i-21:0/a-15:0/i-17:0) (SMP0111407); De Novo Triacylglycerol Biosynthesis TG(i-21:0/a-15:0/i-18:0) (SMP0111408); De Novo Triacylglycerol Biosynthesis TG(i-21:0/a-15:0/i-22:0) (SMP0111409); De Novo Triacylglycerol Biosynthesis TG(i-21:0/a-15:0/i-24:0) (SMP0111410); De Novo Triacylglycerol Biosynthesis TG(i-21:0/a-17:0/a-17:0) (SMP0111411); De Novo Triacylglycerol Biosynthesis TG(i-21:0/a-17:0/i-12:0) (SMP0111412); De Novo Triacylglycerol Biosynthesis TG(i-21:0/a-17:0/i-13:0) (SMP0111413); De Novo Triacylglycerol Biosynthesis TG(i-21:0/a-17:0/i-14:0) (SMP0111414); De Novo Triacylglycerol Biosynthesis TG(i-21:0/a-17:0/i-15:0) (SMP0111415); De Novo Triacylglycerol Biosynthesis TG(i-21:0/a-17:0/i-16:0) (SMP0111416); De Novo Triacylglycerol Biosynthesis TG(i-21:0/a-17:0/i-17:0) (SMP0111417); De Novo Triacylglycerol Biosynthesis TG(i-21:0/a-17:0/i-18:0) (SMP0111418); De Novo Triacylglycerol Biosynthesis TG(i-21:0/a-17:0/i-22:0) (SMP0111419); De Novo Triacylglycerol Biosynthesis TG(i-21:0/a-17:0/i-24:0) (SMP0111420); De Novo Triacylglycerol Biosynthesis TG(i-21:0/i-12:0/i-12:0) (SMP0111421); De Novo Triacylglycerol Biosynthesis TG(i-21:0/i-12:0/i-13:0) (SMP0111422); De Novo Triacylglycerol Biosynthesis TG(i-21:0/i-12:0/i-14:0) (SMP0111423); De Novo Triacylglycerol Biosynthesis TG(i-21:0/i-12:0/i-15:0) (SMP0111424); De Novo Triacylglycerol Biosynthesis TG(i-21:0/i-12:0/i-16:0) (SMP0111425); De Novo Triacylglycerol Biosynthesis TG(i-21:0/i-12:0/i-17:0) (SMP0111426); De Novo Triacylglycerol Biosynthesis TG(i-21:0/i-12:0/i-18:0) (SMP0111427); De Novo Triacylglycerol Biosynthesis TG(i-21:0/i-12:0/i-22:0) (SMP0111428); De Novo Triacylglycerol Biosynthesis TG(i-21:0/i-12:0/i-24:0) (SMP0111429); De Novo Triacylglycerol Biosynthesis TG(i-21:0/i-13:0/i-13:0) (SMP0111430); De Novo Triacylglycerol Biosynthesis TG(i-21:0/i-13:0/i-14:0) (SMP0111431); De Novo Triacylglycerol Biosynthesis TG(i-21:0/i-13:0/i-15:0) (SMP0111432); De Novo Triacylglycerol Biosynthesis TG(i-21:0/i-13:0/i-16:0) (SMP0111433); De Novo Triacylglycerol Biosynthesis TG(i-21:0/i-13:0/i-17:0) (SMP0111434); De Novo Triacylglycerol Biosynthesis TG(i-21:0/i-13:0/i-18:0) (SMP0111435); De Novo Triacylglycerol Biosynthesis TG(i-21:0/i-13:0/i-22:0) (SMP0111436); De Novo Triacylglycerol Biosynthesis TG(i-21:0/i-13:0/i-24:0) (SMP0111437); De Novo Triacylglycerol Biosynthesis TG(i-21:0/i-14:0/i-14:0) (SMP0111438); De Novo Triacylglycerol Biosynthesis TG(i-21:0/i-14:0/i-15:0) (SMP0111439); De Novo Triacylglycerol Biosynthesis TG(i-21:0/i-14:0/i-16:0) (SMP0111440); De Novo Triacylglycerol Biosynthesis TG(i-21:0/i-14:0/i-17:0) (SMP0111441); De Novo Triacylglycerol Biosynthesis TG(i-21:0/i-14:0/i-18:0) (SMP0111442); De Novo Triacylglycerol Biosynthesis TG(i-21:0/i-14:0/i-22:0) (SMP0111443); De Novo Triacylglycerol Biosynthesis TG(i-21:0/i-14:0/i-24:0) (SMP0111444); De Novo Triacylglycerol Biosynthesis TG(i-21:0/i-15:0/i-15:0) (SMP0111445); De Novo Triacylglycerol Biosynthesis TG(i-21:0/i-15:0/i-16:0) (SMP0111446); De Novo Triacylglycerol Biosynthesis TG(i-21:0/i-15:0/i-17:0) (SMP0111447); De Novo Triacylglycerol Biosynthesis TG(i-21:0/i-15:0/i-18:0) (SMP0111448); De Novo Triacylglycerol Biosynthesis TG(i-21:0/i-15:0/i-22:0) (SMP0111449); De Novo Triacylglycerol Biosynthesis TG(i-21:0/i-15:0/i-24:0) (SMP0111450); De Novo Triacylglycerol Biosynthesis TG(i-21:0/i-16:0/i-16:0) (SMP0111451); De Novo Triacylglycerol Biosynthesis TG(i-21:0/i-16:0/i-17:0) (SMP0111452); De Novo Triacylglycerol Biosynthesis TG(i-21:0/i-16:0/i-18:0) (SMP0111453); De Novo Triacylglycerol Biosynthesis TG(i-21:0/i-16:0/i-22:0) (SMP0111454); De Novo Triacylglycerol Biosynthesis TG(i-21:0/i-16:0/i-24:0) (SMP0111455); De Novo Triacylglycerol Biosynthesis TG(i-21:0/i-17:0/i-17:0) (SMP0111456); De Novo Triacylglycerol Biosynthesis TG(i-21:0/i-17:0/i-18:0) (SMP0111457); De Novo Triacylglycerol Biosynthesis TG(i-21:0/i-17:0/i-22:0) (SMP0111458); De Novo Triacylglycerol Biosynthesis TG(i-21:0/i-17:0/i-24:0) (SMP0111459); De Novo Triacylglycerol Biosynthesis TG(i-21:0/i-18:0/i-18:0) (SMP0111460); De Novo Triacylglycerol Biosynthesis TG(i-21:0/i-18:0/i-22:0) (SMP0111461); De Novo Triacylglycerol Biosynthesis TG(i-21:0/i-18:0/i-24:0) (SMP0111462); De Novo Triacylglycerol Biosynthesis TG(i-21:0/i-21:0/12:0) (SMP0111463); De Novo Triacylglycerol Biosynthesis TG(i-21:0/i-21:0/13:0) (SMP0111464); De Novo Triacylglycerol Biosynthesis TG(i-21:0/i-21:0/14:0) (SMP0111465); De Novo Triacylglycerol Biosynthesis TG(i-21:0/i-21:0/15:0) (SMP0111466); De Novo Triacylglycerol Biosynthesis TG(i-21:0/i-21:0/16:0) (SMP0111467); De Novo Triacylglycerol Biosynthesis TG(i-21:0/i-21:0/17:0) (SMP0111468); De Novo Triacylglycerol Biosynthesis TG(i-21:0/i-21:0/18:0) (SMP0111469); De Novo Triacylglycerol Biosynthesis TG(i-21:0/i-21:0/a-13:0) (SMP0111470); De Novo Triacylglycerol Biosynthesis TG(i-21:0/i-21:0/a-15:0) (SMP0111471); De Novo Triacylglycerol Biosynthesis TG(i-21:0/i-21:0/a-17:0) (SMP0111472); De Novo Triacylglycerol Biosynthesis TG(i-21:0/i-21:0/i-12:0) (SMP0111473); De Novo Triacylglycerol Biosynthesis TG(i-21:0/i-21:0/i-13:0) (SMP0111474); De Novo Triacylglycerol Biosynthesis TG(i-21:0/i-21:0/i-14:0) (SMP0111475); De Novo Triacylglycerol Biosynthesis TG(i-21:0/i-21:0/i-15:0) (SMP0111476); De Novo Triacylglycerol Biosynthesis TG(i-21:0/i-21:0/i-16:0) (SMP0111477); De Novo Triacylglycerol Biosynthesis TG(i-21:0/i-21:0/i-17:0) (SMP0111478); De Novo Triacylglycerol Biosynthesis TG(i-21:0/i-21:0/i-18:0) (SMP0111479); De Novo Triacylglycerol Biosynthesis TG(i-21:0/i-21:0/i-21:0) (SMP0111480); De Novo Triacylglycerol Biosynthesis TG(i-21:0/i-21:0/i-22:0) (SMP0111481); De Novo Triacylglycerol Biosynthesis TG(i-21:0/i-21:0/i-24:0) (SMP0111482); De Novo Triacylglycerol Biosynthesis TG(i-21:0/i-22:0/i-22:0) (SMP0111483); De Novo Triacylglycerol Biosynthesis TG(i-21:0/i-22:0/i-24:0) (SMP0111484); De Novo Triacylglycerol Biosynthesis TG(i-21:0/i-24:0/i-24:0) (SMP0111485); De Novo Triacylglycerol Biosynthesis TG(i-22:0/12:0/12:0) (SMP0111486); De Novo Triacylglycerol Biosynthesis TG(i-22:0/12:0/13:0) (SMP0111487); De Novo Triacylglycerol Biosynthesis TG(i-22:0/12:0/14:0) (SMP0111488); De Novo Triacylglycerol Biosynthesis TG(i-22:0/12:0/15:0) (SMP0111489); De Novo Triacylglycerol Biosynthesis TG(i-22:0/12:0/16:0) (SMP0111490); De Novo Triacylglycerol Biosynthesis TG(i-22:0/12:0/17:0) (SMP0111491); De Novo Triacylglycerol Biosynthesis TG(i-22:0/12:0/18:0) (SMP0111492); De Novo Triacylglycerol Biosynthesis TG(i-22:0/12:0/a-13:0) (SMP0111493); De Novo Triacylglycerol Biosynthesis TG(i-22:0/12:0/a-15:0) (SMP0111494); De Novo Triacylglycerol Biosynthesis TG(i-22:0/12:0/a-17:0) (SMP0111495); De Novo Triacylglycerol Biosynthesis TG(i-22:0/12:0/i-12:0) (SMP0111496); De Novo Triacylglycerol Biosynthesis TG(i-22:0/12:0/i-13:0) (SMP0111497); De Novo Triacylglycerol Biosynthesis TG(i-22:0/12:0/i-14:0) (SMP0111498); De Novo Triacylglycerol Biosynthesis TG(i-22:0/12:0/i-15:0) (SMP0111499); De Novo Triacylglycerol Biosynthesis TG(i-22:0/12:0/i-16:0) (SMP0111500); De Novo Triacylglycerol Biosynthesis TG(i-22:0/12:0/i-17:0) (SMP0111501); De Novo Triacylglycerol Biosynthesis TG(i-22:0/12:0/i-18:0) (SMP0111502); De Novo Triacylglycerol Biosynthesis TG(i-22:0/12:0/i-24:0) (SMP0111503); De Novo Triacylglycerol Biosynthesis TG(i-22:0/13:0/13:0) (SMP0111504); De Novo Triacylglycerol Biosynthesis TG(i-22:0/13:0/14:0) (SMP0111505); De Novo Triacylglycerol Biosynthesis TG(i-22:0/13:0/15:0) (SMP0111506); De Novo Triacylglycerol Biosynthesis TG(i-22:0/13:0/16:0) (SMP0111507); De Novo Triacylglycerol Biosynthesis TG(i-22:0/13:0/17:0) (SMP0111508); De Novo Triacylglycerol Biosynthesis TG(i-22:0/13:0/18:0) (SMP0111509); De Novo Triacylglycerol Biosynthesis TG(i-22:0/13:0/a-13:0) (SMP0111510); De Novo Triacylglycerol Biosynthesis TG(i-22:0/13:0/a-15:0) (SMP0111511); De Novo Triacylglycerol Biosynthesis TG(i-22:0/13:0/a-17:0) (SMP0111512); De Novo Triacylglycerol Biosynthesis TG(i-22:0/13:0/i-12:0) (SMP0111513); De Novo Triacylglycerol Biosynthesis TG(i-22:0/13:0/i-13:0) (SMP0111514); De Novo Triacylglycerol Biosynthesis TG(i-22:0/13:0/i-14:0) (SMP0111515); De Novo Triacylglycerol Biosynthesis TG(i-22:0/13:0/i-15:0) (SMP0111516); De Novo Triacylglycerol Biosynthesis TG(i-22:0/13:0/i-16:0) (SMP0111517)

Protein: Dihydroxyacetone phosphate acyltransferase (gene GNPAT, UniProt A4IF87, BMDBP00212) (part 45 of 47)